Reaction: H+ + NADPH + Quinuclidinone <-> NADP+ + Quinuclidin-2-ol (SABIO-RK)

Arabidopsis thaliana: With NAD(+) or NADP(+) as acceptor (EC 1.1.1), SDR (Q9ZW19). Source: The functional divergence of short-chain dehydrogenases involved in tropinone reduction (PMID 18221363).
  NADPH + H+ + Quinuclidinone => NADP+ + Quinuclidin-2-ol; rate law Michaelis-Menten; recombinant; pH 6.4, 30 °C; concentration(NADPH) 0.0002 M, kcat/Km(Quinuclidinone) 10.68 M^-1 s^-1, concentration(unknown compound) 0.001 to 0.05 mg/ml, concentration(Quinuclidinone) 1e-05 to 0.025 M, Vmax 6.63e-06 ± 4.92e-07 katal g^-1, Km(Quinuclidinone) 4.16e-06 ± 6.66e-07 M
Cochlearia officinalis: tropinone reductase I (EC 1.1.1.206), TR (A7DY56). Source: The functional divergence of short-chain dehydrogenases involved in tropinone reduction (PMID 18221363).
  Quinuclidinone + NADPH + H+ => Quinuclidin-2-ol + NADP+; rate law Michaelis-Menten; recombinant; pH 6.4, 30 °C; concentration(Quinuclidinone) 1e-05 to 0.025 M, concentration(NADPH) 0.0002 M, Km(Quinuclidinone) 0.002636 ± 0.000338 M, kcat/Km(Quinuclidinone) 31.8 M^-1 s^-1, concentration(unknown compound) 0.001 to 0.05 mg/ml, Vmax 2.73e-06 ± 1.11e-07 katal g^-1